Glycerol fermentation in Saccharomyces cerevisiae (strain ATCC 204508 / S288c) (Baker's yeast)

Class: Polyol metabolism

Sub-pathway: glycerone phosphate from glycerol (oxidative route)
Step 2 of 2: Dihydroxyacetone kinase 1, gene DAK1 (YML070W), UniProt P54838, EC 2.7.1.28, 2.7.1.29
  dihydroxyacetone + ATP = dihydroxyacetone phosphate + ADP + H(+) [RHEA:15773]
  D-glyceraldehyde + ATP = D-glyceraldehyde 3-phosphate + ADP + H(+) [RHEA:13941]
  Function: Catalyzes both the phosphorylation of dihydroxyacetone and of glyceraldehyde.
Step 2 of 2: Dihydroxyacetone kinase 2, gene DAK2 (YFL053W), UniProt P43550, EC 2.7.1.28, 2.7.1.29
  dihydroxyacetone + ATP = dihydroxyacetone phosphate + ADP + H(+) [RHEA:15773]
  D-glyceraldehyde + ATP = D-glyceraldehyde 3-phosphate + ADP + H(+) [RHEA:13941]
